MetaCyc pathway: mercaptosuccinate degradation

2 reactions in ModelSEED biochemistry, ordered through shared intermediates.

1. rxn48387 | unnamed reaction | O2 + malic acid, 2-thio- => H+ + sulfinosuccinate
2. rxn42044 | unnamed reaction | H2O + sulfinosuccinate <=> Succinate + Sulfite

Classes: Degradation/Utilization/Assimilation-Other; Degradation/Utilization/Assimilation